SIPA1: pathway-derived functional interactions
Reactome functional interaction network. Organism: Homo sapiens.

- SIPA1 acts on [activation, catalysis, shared input] RAP1A, RAP1B.
- SIPA1 is functionally linked, without direction, to [same complex] AFDN.
- SIPA1 is inhibited by (-) [inhibition] RAP1GAP2, YWHAB, YWHAZ.